Organism: Homo sapiens

Subunits:
CREB-binding protein (CREBBP, UniProt Q92793), EC 2.3.1.48. Acetylates histones, giving a specific tag for transcriptional activation. Also acetylates non-histone proteins, like NCOA3 and FOXO1. Binds specifically to phosphorylated CREB and enhances its transcriptional activity toward cAMP-responsive genes. Acts as a coactivator of ALX1 in the presence of EP300.
Retinoic acid receptor alpha (RARA, UniProt P10276). This is a receptor for retinoic acid. Retinoic acid has profound effects on vertebrate development, is a morphogen and is a powerful teratogen. This receptor controls cell function by directly regulating gene expression. Regulates expression of target genes in a ligand-dependent manner by recruiting chromatin complexes containing MLL5. Mediates retinoic acid-induced granulopoiesis
Retinoic acid receptor RXR-alpha (RXRA, UniProt P19793). Nuclear hormone receptor. Involved in the retinoic acid response pathway. Binds 9-cis retinoic acid (9C-RA). ARF6 acts as a key regulator of the tissue-specific adipocyte P2 (aP2) enhancer

Enzyme or complex: CBP-RARA-RXRA-DNA complex, ligand stimulated